RHEA:51116: tRNA (guanine(6)-N(2))-methyltransferase

Enzyme classification: EC 2.1.1.256, tRNA (guanine(6)-N(2))-methyltransferase
Equation: guanosine(6) in tRNA + S-adenosyl-L-methionine = N(2)-methylguanosine(6) in tRNA + S-adenosyl-L-homocysteine + H(+)
Left side:
- guanosine(6) in tRNA: GENERIC:12888; reactive part GMP residue (CHEBI:74269, position 6)
- S-adenosyl-L-methionine [S-adenosyl-L-methionine zwitterion]: CHEBI:59789; formula C15H23N6O5S, charge 1; SMILES C[S+](CC[C@H]([NH3+])C(=O)[O-])C[C@H]1O[C@@H](n2cnc3c(N)ncnc32)[C@H](O)[C@@H]1O
Right side:
- N(2)-methylguanosine(6) in tRNA: GENERIC:12889; reactive part N(2)-methylguanosine 5'-monophosphate residue (CHEBI:74481, position 6)
- S-adenosyl-L-homocysteine [S-adenosyl-L-homocysteine zwitterion]: CHEBI:57856; formula C14H20N6O5S, charge 0; SMILES Nc1ncnc2c1ncn2[C@@H]1O[C@H](CSCC[C@H]([NH3+])C(=O)[O-])[C@@H](O)[C@H]1O
- H(+) [hydron]: CHEBI:15378; formula H, charge 1; SMILES [H+]
Reaction SMILES (left to right): *O[C@H]1[C@@H](O)[C@H](N2C=NC3=C2N=C(N)NC3=O)O[C@@H]1COP(*)(=O)[O-].C[S+](CC[C@H]([NH3+])C(=O)[O-])C[C@H]1O[C@@H](N2C=NC3=C2N=CN=C3N)[C@H](O)[C@@H]1O>>*O[C@H]1[C@@H](O)[C@H](N2C=NC3=C2N=C(NC)NC3=O)O[C@@H]1COP(*)(=O)[O-].NC1=NC=NC2=C1N=CN2[C@@H]1O[C@H](CSCC[C@H]([NH3+])C(=O)[O-])[C@@H](O)[C@H]1O.[H+]
Status: approved, chemically balanced.
Gene Ontology function: GO:0160117 tRNA (guanine(6)-N2)-methyltransferase activity
Cross-references: MetaCyc RXN-13195

Enzymes curated in Swiss-Prot (7 proteins, 7 organisms):
- Homo sapiens (Human): THUMPD3, tRNA (guanine(6)-N(2))-methyltransferase THUMP3 (Q9BV44; physiological direction left-to-right; experimental; PMID:34669960, PMID:37283053)
- Methanocaldococcus jannaschii (strain ATCC 43067 / DSM 2661 / JAL-1 / JCM 10045 / NBRC 100440) (Methanococcus jannaschii): trm14, tRNA (guanine(6)-N2)-methyltransferase (Q57880; experimental; PMID:21693558)
- Pyrococcus furiosus (strain ATCC 43587 / DSM 3638 / JCM 8422 / Vc1): trm14, tRNA (guanine(6)-N2)-methyltransferase (Q8U248; experimental; PMID:22337946, PMID:22362751)
- Thermus thermophilus (strain ATCC BAA-163 / DSM 7039 / HB27): trmN, tRNA (guanine(6)-N2)-methyltransferase (Q72IH5; experimental; PMID:22337946, PMID:22362751)
- Archaeoglobus fulgidus (strain ATCC 49558 / DSM 4304 / JCM 9628 / NBRC 100126 / VC-16): trm14, tRNA (guanine(6)-N2)-methyltransferase (O28105; by similarity)
- Bos taurus (Bovine): THUMPD3, tRNA (guanine(6)-N(2))-methyltransferase THUMP3 (Q2T9W2; by similarity)
- Mus musculus (Mouse): Thumpd3, tRNA (guanine(6)-N(2))-methyltransferase THUMP3 (P97770; by similarity)

Literature: PMID:34669960, PMID:37283053, PMID:21693558
